MNXR199064: reaction in the MetaNetX namespace

Reaction: 5,8-Dihydroxypsoralen (MNXM1556136) = psoralen (MNXM4091)
Not balanced or not checked.
Compounds:
- 5,8-Dihydroxypsoralen (MNXM1556136; keggC:C22444), C11H6O5, charge 0, SMILES O=C1C=CC2=C(O1)C(O)=C1OC=CC1=C2O
- psoralen (MNXM4091; chebi:27616), C11H6O3, charge 0, SMILES O=C1C=CC2=CC3=C(C=C2O1)OC=C3

The same reaction in each source database:
- KEGG R12893: Psoralen <=> 5,8-Dihydroxypsoralen
